Candidate Homo sapiens genes, from OCR of the figure and alias matching: PGAM5, MTOR, IRF3

Caption: In this model, PGAM5 regulates senescence through several mechanisms. First, PGAM5 is required for regulating mitochondrial dynamics. PGAM5 deletion leads to elevation of Drp1 phosphorylation at Ser-637, which tip the balance of mitochondrial dynamics toward hyperfusion and less mitochondrial turnover. As result, this results in elevated ATP and ROS production, activation of AMPK–mTOR pathway, and accelerated senescence. Second, PGAM5 deletion promotes the IRF/IFN-β pathway, which could also contribute to cell senescence. PGAM5 deletion leads to resistance to oxidative stress, possibly through mitochondrial hyperfusion and/or upregulation of anti-oxidative genes. This resistance is lost in aging possibly due to the accelerated senescence caused by PGAM5 deletion. Our model highlights a critical role for PGAM5 in regulating mitochondrial dynamics, senescence and age-related oxidative response.
Paper: Mitochondrial phosphatase PGAM5 modulates cellular senescence by regulating mitochondrial dynamics. Bo Yu, et al. Nat Commun. 2020;11:2549. PMC7242393, F10
Pathway figure: Mitochondrial phosphatase PGAM5 modulates cellular senescence by regulating mitochondrial dynamics
